An enzyme class
Reactions measured:
- ATP + 3-Amino-4,7-dihydroxy-8-methylcoumarin + 3-Methyl-4-hydroxybenzoate <-> Diphosphate + AMP + Novobiocic acid analog
- ATP + 3-Dimethylallyl-4-hydroxybenzoate + 3-Amino-4,7-dihydroxy-8-methylcoumarin <-> Diphosphate + AMP + Novobiocic acid

EC 6.3.1.15, 8-demethylnovobiocic acid synthase (SABIO-RK enzyme)
Other names: Novobiocin ligase
Class: Ligases > Forming carbon-nitrogen bonds > Acid-D-ammonia (or amine) ligases (amide synthases)